# strychnine 10-hydroxylase
KEGG ortholog K27786
EC: 1.14.14.189

## Reactions catalysed
Strychnine + [Reduced NADPH---hemoprotein reductase] + Oxygen <=> 10-Hydroxystrychnine + [Oxidized NADPH---hemoprotein reductase] + H2O (R13338)

## Pathways
Indole alkaloid biosynthesis (map00901)
Metabolic pathways (map01100)
Biosynthesis of secondary metabolites (map01110)
